Neostigmine
Equus caballus, Comparative Toxicogenomics Database, MeSH D009388

Neostigmine results in decreased activity of protein:
- BCHE (PMID 30088833)
